Mini but Mighty - microRNAs in the Pathobiology of Periodontal Disease
Mini but Mighty - microRNAs in the Pathobiology of Periodontal Disease. Moritz Kebschull, et al. Periodontol 2000. ;69(1):201-220. PMC4530521, F1

The figure shows the principal events of the canonical miRNA biogenesis pathway and their actions in human cells. First, primary-miRNA (pri-miRNA) is transcribed by RNA polymerases II or III from either intronic regions within protein-coding genes or intergenic regions. Second, pri-miRNA is cropped by the Microprocessor complex (MPC) unit comprising of Drosha and DGCR8 (Pasha) into precursor-miRNA (pre-miRNA). Third, pre-miRNAs are exported from the nucleus to the cytoplasm by Exportin-5, where pre-miRNA is further cleaved by Dicer into a short guide/passenger strand (miRNA/*miRNA) duplex. One of the strands is incorporated in the miRNA-induced silencing complex (miRISC) with GW182 and an Argonaute protein, most frequently Argonaute −2. The miRISC-attached miRNA binds to the 3’- untranslated region of a target mRNA, the CCR4-Not complex recruited by GW182 leads to translational inhibition of the mRNA and/or to deadenylation of the mRNA´s poly(A) tail and its subsequent degradation.

Possible Homo sapiens genes, matched automatically to the figure's text: AGO2, DROSHA, DGCR8
